One subsystem of Published model iCR744, a genome-scale metabolic model of an organism that the file does not name: 1 reaction and 1 gene.
The model file names no subsystems; reactions are grouped by the subsystem or pathway that their identifiers have in BiGG, VMH, KEGG or MetaCyc, so a group may be only a fragment of its pathway.

reaction | equation | compartment | EC | gene rule | PMID
Phosphoribulokinase | atp + ru5p-D => adp + h + rb15bp | cytoplasm | - | Rfer_1392 | -

Subsystem: Pentose and glucuronate interconversions